mannosylglycerate biosynthesis II

Organisms with evidence: Rhodothermus marinus
Source: MetaCyc

Steps:
1. GDP-α-D-mannose + (R)-glycerate => H+ + 2-O-(α-D-mannosyl)-D-glycerate + GDP (EC 2.4.1.269; RXN-8849)
   enzyme: mannosylglycerate synthase [Rhodothermus marinus], encoded by mgs (Q9RFR0); activated by Mg2+ (allosteric)

Genes (1): mgs

Identifier: PWY-5658
Pathway class: Mannosylglycerate Biosynthesis
Expected taxonomic range: Bacteria
